Nimacimab Drug Metabolism (SMP0129692)

Organism: Homo sapiens
Category: Metabolite Pathway / Metabolic

Compounds and other labels in the diagram
Amino acids; Protein